Phospholipase A2 (LPLA2) inhibitors leading to hepatotoxicity
Adverse outcome pathway 130, AOP-Wiki. Short name: Inhibition of LPLA2, hepatotoxicity
OECD status: Under Development

Abstract:
Drug-induced phospholipidosis (DIPL) is one of the lipid storage disorders, and some of the cationic amphiphilic drugs (CADs) lead to phospholipids accumulation in the lysosome. Some patients with phospholipidosis have been reported with steatosis, cirrhosis, and fibrosis but the mechanism of their association has not been clarified. CADs can easily pass through membranes due to their amphiphilic character and accumulate in the lysosome of the hepatocyte or alveolar macrophage. These drugs inhibit the activity of lysosomal phospholipase A2 by binding with enzyme or phospholipid, which causes phospholipids to accumulate in lysosome and form a lamellar body. Therefore, CADs led to phospholipidosis along with lysosomal dysfunction. Lysosomes are the predominant digestive organelle and it has the hydrolytic enzymes that degrade peptides, nucleic acids, carbohydrates, and lipids. Lysosomal dysfunction induced to lipid accumulation in the cytosol by inhibiting the lipid metabolism. And lysosomal membrane potential is changed due to accumulating CADs in lysosome and it induced the lysosomal cell death and mitochondrial dysfunction by secondary effects. To develop the AOP for phospholipid and hepatotoxicity, we survey the public literature. At present, direct evidence between phospholipidosis and hepatotoxicity is still lacking, but we try to explain using the AOP framework.

Events in order:
1. Molecular initiating event: Inhibition, Phospholipase A [molecular level]
2. Key event: Damage, Lipid bilayer [cellular level]
3. Key event: Disturbance, Lysosomal function [cellular level]
4. Key event: Increase, Mitochondrial dysfunction [cellular level]
5. Key event: Occurrence, Cytoplasmic vacuolization (hepatocyte) [cellular level]
6. Key event: Occurrence, Ballooning degeneration (hepatocyte) [cellular level]
7. Key event: Occurrence, Cytoplasmic vacuolization (kupffer cell) [cellular level]
8. Key event: Occurrence, Cytoplasmic vacuolization (Bile duct cell) [cellular level]
9. Key event: Induction, Microvesicular fat [tissue level]
10. Key event: Formation, Mallory body [cellular level]
11. Adverse outcome: Formation, Liver fibrosis [tissue level]

Causal links:
- Inhibition, Phospholipase A leads to Damage, Lipid bilayer (adjacent, evidence high)
- Inhibition, Phospholipase A leads to Disturbance, Lysosomal function (adjacent, evidence high)
- Inhibition, Phospholipase A leads to Increase, Mitochondrial dysfunction (adjacent, evidence high)
- Damage, Lipid bilayer leads to Occurrence, Cytoplasmic vacuolization (hepatocyte) (adjacent, evidence low)
- Damage, Lipid bilayer leads to Occurrence, Ballooning degeneration (hepatocyte) (adjacent, evidence low)
- Damage, Lipid bilayer leads to Occurrence, Cytoplasmic vacuolization (Bile duct cell) (adjacent, evidence low)
- Damage, Lipid bilayer leads to Occurrence, Cytoplasmic vacuolization (kupffer cell) (adjacent, evidence low)
- Disturbance, Lysosomal function leads to Occurrence, Cytoplasmic vacuolization (hepatocyte) (adjacent, evidence low)
- Disturbance, Lysosomal function leads to Occurrence, Ballooning degeneration (hepatocyte) (adjacent, evidence low)
- Disturbance, Lysosomal function leads to Occurrence, Cytoplasmic vacuolization (Bile duct cell) (adjacent, evidence low)
- Disturbance, Lysosomal function leads to Occurrence, Cytoplasmic vacuolization (kupffer cell) (adjacent, evidence low)
- Increase, Mitochondrial dysfunction leads to Occurrence, Cytoplasmic vacuolization (hepatocyte) (adjacent, evidence low)
- Increase, Mitochondrial dysfunction leads to Occurrence, Ballooning degeneration (hepatocyte) (adjacent, evidence low)
- Increase, Mitochondrial dysfunction leads to Occurrence, Cytoplasmic vacuolization (Bile duct cell) (adjacent, evidence low)
- Increase, Mitochondrial dysfunction leads to Occurrence, Cytoplasmic vacuolization (kupffer cell) (adjacent, evidence low)
- Occurrence, Cytoplasmic vacuolization (hepatocyte) leads to Induction, Microvesicular fat (adjacent, evidence low)
- Occurrence, Cytoplasmic vacuolization (hepatocyte) leads to Formation, Mallory body (adjacent, evidence low)
- Occurrence, Ballooning degeneration (hepatocyte) leads to Induction, Microvesicular fat (adjacent, evidence low)
- Occurrence, Ballooning degeneration (hepatocyte) leads to Formation, Mallory body (adjacent, evidence low)
- Occurrence, Cytoplasmic vacuolization (Bile duct cell) leads to Induction, Microvesicular fat (adjacent, evidence low)
- Occurrence, Cytoplasmic vacuolization (Bile duct cell) leads to Formation, Mallory body (adjacent, evidence low)
- Occurrence, Cytoplasmic vacuolization (kupffer cell) leads to Induction, Microvesicular fat (adjacent, evidence low)
- Occurrence, Cytoplasmic vacuolization (kupffer cell) leads to Formation, Mallory body (adjacent, evidence low)
- Induction, Microvesicular fat leads to Formation, Liver fibrosis (adjacent, evidence high)
- Formation, Mallory body leads to Formation, Liver fibrosis (adjacent, evidence high)

Taxa (evidence): Sprague-Dawley (high), Homo sapiens (high)
Life stages: 1 to < 3 months (high), Adults (high)
Sex: Male (high), Unspecific (low)

Known modulating factors:
Modulating Factor (MF) | Influence or Outcome | KER(s) involved
| |